Organism: Leptospira interrogans serogroup Icterohaemorrhagiae serovar Lai (strain 56601)

Sub-pathway: L-tryptophan from chorismate
Step 2 of 5: Anthranilate phosphoribosyltransferase, gene trpD (LA_1140), UniProt Q8F708, EC 2.4.2.18
  N-(5-phospho-beta-D-ribosyl)anthranilate + diphosphate = 5-phospho-alpha-D-ribose 1-diphosphate + anthranilate [RHEA:11768]
  Cofactors: Mg(2+)
  Function: Catalyzes the transfer of the phosphoribosyl group of 5-phosphorylribose-1-pyrophosphate (PRPP) to anthranilate to yield N-(5'-phosphoribosyl)-anthranilate (PRA).
  Evidence for the pathway: by sequence model
Step 3 of 5: N-(5'-phosphoribosyl)anthranilate isomerase, gene trpF (LA_2147), UniProt Q8F495, EC 5.3.1.24
  N-(5-phospho-beta-D-ribosyl)anthranilate = 1-(2-carboxyphenylamino)-1-deoxy-D-ribulose 5-phosphate [RHEA:21540]
  Evidence for the pathway: by sequence model
Step 4 of 5: Indole-3-glycerol phosphate synthase, gene trpC (LA_0840), UniProt Q8F7V2, EC 4.1.1.48
  1-(2-carboxyphenylamino)-1-deoxy-D-ribulose 5-phosphate + H(+) = (1S,2R)-1-C-(indol-3-yl)glycerol 3-phosphate + CO2 + H2O [RHEA:23476]
  Evidence for the pathway: by sequence model
Step 5 of 5: Tryptophan synthase alpha chain, gene trpA (LA_3288), UniProt Q8F150, EC 4.2.1.20
  (1S,2R)-1-C-(indol-3-yl)glycerol 3-phosphate + L-serine = D-glyceraldehyde 3-phosphate + L-tryptophan + H2O [RHEA:10532]
  Function: The alpha subunit is responsible for the aldol cleavage of indoleglycerol phosphate to indole and glyceraldehyde 3-phosphate.
  Evidence for the pathway: by sequence model
Step 5 of 5: Tryptophan synthase beta chain, gene trpB (LA_3289), UniProt Q8F149, EC 4.2.1.20
  (1S,2R)-1-C-(indol-3-yl)glycerol 3-phosphate + L-serine = D-glyceraldehyde 3-phosphate + L-tryptophan + H2O [RHEA:10532]
  Cofactors: pyridoxal 5'-phosphate
  Evidence for the pathway: by sequence model

Pathway: L-tryptophan biosynthesis (amino-acid biosynthesis) in Leptospira interrogans serogroup Icterohaemorrhagiae serovar Lai (strain 56601).
